Ligand: cladosporin
Type: natural product

Targets:
1. Plasmodium falciparum lysyl-tRNA synthetase (pIC50 7.4; plasmodium yoelii; Sporozoite hepatocyte invasion assay; PMID 22704625)
2. Plasmodium falciparum lysyl-tRNA synthetase [KRS1] (pIC50 7.3; plasmodium falciparum 3d7; SYBR Green assay; PMID 22704625)
3. Plasmodium falciparum lysyl-tRNA synthetase (pIC50 7.1; plasmodium falciparum d6; SYBR Green assay; PMID 22704625)
4. Plasmodium falciparum lysyl-tRNA synthetase (pIC50 7.1; plasmodium falciparum k1; SYBR Green assay; PMID 22704625)
5. Plasmodium falciparum lysyl-tRNA synthetase (pIC50 7.1; plasmodium falciparum nf54; SYBR Green assay; PMID 22704625)